Organism: Homo sapiens

Complexes listed under this subunit:
- [this subunit] x2 [PDB; PDB:1hso, PDB:1u3t]

Subunit: ADH1A